Csac_2166 regulon
Caldicellulosiruptor saccharolyticus DSM 8903, RegPrecise 3

Biological process: Multidrug resistance; Multidrug efflux
Regulator family: GntR/Others
Regulator locus tag: Csac_2166
Regulog: Csac_2166 - Thermoanaerobacterales
Regulator type: Transcription factor
Size: 5 genes in 1 operons
Method: comparative genomics reconstruction; positions are relative to the first gene's start codon

Regulated operons:
- Csac_2166-THA_1503-THA_1502-Athe_0962-THA_1501. Site: AGTGTTATATAATTATATAACACT at -50 (score 7.5). Genes: Csac_2166: hypothetical protein; THA_1503 (Csac_2165): Transcriptional regulator, GntR family; THA_1502 (Csac_2164): ABC transporter, permease protein; Athe_0962 (Csac_2163): dipeptidyl aminopeptidase/acylaminoacyl-peptidase-like protein; THA_1501 (Csac_2162): ABC transporter, ATP-binding protein.
